(Gal)1 (GalNAc)1 (Glc)1 (Neu5Ac)1 (Cer)1
KEGG glycan G00176

Properties
- Mass: 818.7 (Cer)
- Composition: (Gal)1 (GalNAc)1 (Glc)1 (Neu5Ac)1 (Cer)1

Classification
- Lipids > SP  Sphingolipids > SP06 Acidic glycosphingolipids > SP0601 Gangliosides

Comment
- Same as: C04924

Cross-references
- GlyTouCan: G34152JG
- JCGGDB: JCGG-STR007936
